EC 3.5.1.24: choloylglycine hydrolase (BRENDA) (part 6 of 7)
Reaction: glycocholate + H2O = cholate + glycine

pH range:
- 2.5-8 (activity range, profile overview); Lactobacillus gasseri [Ba 2018]
- 3-11 (activity range, profile overview); Lentilactobacillus buchneri [Sridevi 2009c]
- 3-8 (activity range, profile overview); Lactobacillus gasseri [Rani 2017]
- 4-7 (activity range, profile overview); Ligilactobacillus salivarius [Wang 2012]
- 4.5-6.5 (activity above 30% of maximal activity within this range, profile overview); Bifidobacterium pseudocatenulatum [Jarocki 2014]
- 4.5-6.5 (activity above 40% of maximal activity within this range, profile overview); Bifidobacterium longum [Jarocki 2014]
- 4.5-7 (over 50% of maximal activity within this range); Enterococcus faecalis [Chand 2016]
- 4.7-6.5 (about 50% activity at pH 4.7 and 6.5); Bifidobacterium animalis subsp. lactis [Jarocki 2011]
- 5-7; Lactobacillus acidophilus [Oh 2008]
- 5.2-7.3 (activity range, pH profile overview); Lactiplantibacillus plantarum [Dong 2013]
- 5.5-7.5 (isozyme BSH1, activity range, profile overview); Ligilactobacillus salivarius [Bi 2013]
- 5.5-7.5 (isozyme BSH2, activity range, profile overview); Ligilactobacillus salivarius [Bi 2013]
- 6-9; Brevibacillus sp. [Sridevi 2009a]
- 6-9 (activity range); Brucella abortus [Delpino 2007]

Temperature optimum:
- 30 °C (no activity at 5°C and 60°C, thermal inactivation of enzyme is irreversible); Bifidobacterium longum [Kumar 2007]
- 30-45 °C; Lactiplantibacillus plantarum [Dong 2018]
- 37 recombinant enzyme; Limosilactobacillus fermentum [Kumar 2013]
- 37 °C; Lentilactobacillus buchneri, Bifidobacterium pseudocatenulatum, Staphylococcus epidermidis, Lactiplantibacillus plantarum, Limosilactobacillus fermentum, Bifidobacterium longum subsp. suis, Bifidobacterium animalis [Sridevi 2009c, Jarocki 2014, Mukherji 2015, Dong 2018]
- 37 °C (activity assay); Lactiplantibacillus plantarum WCFS1 [Lambert 2008a]
- 37 °C (activity assay, plate assay method); Bifidobacterium bifidum, Limosilactobacillus reuteri, Bifidobacterium longum subsp. infantis, Bifidobacterium longum [Martoni 2008]
- 37 °C (assay at); Bifidobacterium adolescentis, Brucella abortus, Bifidobacterium bifidum, Bifidobacterium longum subsp. infantis, Bifidobacterium longum, Ligilactobacillus salivarius, Lactobacillus acidophilus, Bifidobacterium breve, Bifidobacterium pseudolongum, Bifidobacterium animalis, Lactiplantibacillus plantarum, Lactobacillus johnsonii [Kim 2005, Delpino 2007, Kim 2004, Bi 2013, Lin 2014, Jarocki 2014, Smith 2014, Dong 2015, Yang 2019, Allain 2018a, Oeztuerk 2019, Xu 2019, Brandvold 2019]
- 37 °C (recombinant His-tagged enzyme); Lactiplantibacillus plantarum [Dong 2013]
- 37-45 °C; Limosilactobacillus reuteri [Dong 2018]
- 40 °C; Lactobacillus acidophilus, Lactobacillus johnsonii, Bifidobacterium longum subsp. Longum [Oh 2008, Dong 2018]
- 40 °C (activity assay); Brevibacillus sp. [Sridevi 2009b]
- 40 °C (assay at); Bifidobacterium longum [Kumar 2006]
- 40 °C (bile salt hydrolase assay); Brevibacillus sp. [Sridevi 2009a]
- 41 °C; Ligilactobacillus salivarius [Dong 2018]
- 41 °C (recombinant enzyme); Ligilactobacillus salivarius [Wang 2012]
- 50 °C; Stenotrophomonas maltophilia, Enterococcus faecalis, Bifidobacterium animalis [Pedrini 2006, Dong 2018]
- 50 °C (around 50°C); Bifidobacterium animalis subsp. lactis [Jarocki 2011]
- 50 °C (assay at); Enterococcus faecalis, Enterococcus faecium [Chand 2018, Chand 2016]
- 52 °C; Lactobacillus gasseri [Dong 2018]
- 52 °C (recombinant enzyme); Lactobacillus gasseri [Rani 2017]
- 55 °C; Lactobacillus gasseri, Lactobacillus johnsonii [Ba 2018, Dong 2018]
- 55 °C (isozyme BSH A); Lactobacillus johnsonii [Chae 2013]
- 60 °C; Brevibacillus sp. [Sridevi 2009b]
- 70 °C; Lactobacillus johnsonii [Dong 2018]
- 70 °C (isozyme BSH C); Lactobacillus johnsonii [Chae 2013]

Temperature range:
- 20-55 °C (activity range, profile overview); Ligilactobacillus salivarius [Wang 2012]
- 20-60 °C (activity range, profile overview); Lentilactobacillus buchneri [Sridevi 2009c]
- 20-70 °C (activity range, profile overview); Lactobacillus gasseri [Rani 2017]
- 20-95 °C (activity range, profile overview); Lactobacillus gasseri [Ba 2018]
- 25-55 °C (activity above 50% of maximal activity within this range, profile overview); Bifidobacterium longum [Jarocki 2014]
- 25-60 °C (activity above 50% of maximal activity within this range, profile overview); Bifidobacterium pseudocatenulatum [Jarocki 2014]
- 25-65 °C (over 50% of maximal activity within this range); Enterococcus faecalis [Chand 2016]
- 37-60 °C; Lactobacillus acidophilus [Oh 2008]
- 37-65 °C (over 50% of maximal activity within this range); Lactobacillus gasseri [Ba 2018]
- 40-65 °C; Brevibacillus sp. [Sridevi 2009a]
- 45-55 °C (85% and 82% of maximum activity at 45°C and 55°C, respectively); Bifidobacterium animalis subsp. lactis [Jarocki 2011]
- 50 °C (activity range, temperature profile overview); Lactiplantibacillus plantarum [Dong 2013]

pI:
- 4.45 (BSH type B); Bifidobacterium longum [Patel 2010]
- 4.45 (isoelectric focusing); Bifidobacterium bifidum [Kim 2004]
- 4.65 (BSH types A and C); Bifidobacterium longum [Patel 2010]
- 4.65 (isoelectric focusing); Bifidobacterium longum subsp. infantis [Kim 2004]
- 4.65 (isoelectric focusing, enzymes from strains KL507 and KL515); Bifidobacterium longum [Kim 2004]
- 4.9 (isoelectric focusing); Bifidobacterium animalis subsp. lactis [Jarocki 2011]
- 5.2 (sequence calculation); Lactiplantibacillus plantarum [Oeztuerk 2018]
- 5.21 (sequence calculation); Lactiplantibacillus plantarum [Oeztuerk 2018]
- 5.68 (sequence calculation); Lactiplantibacillus plantarum [Oeztuerk 2018]
- 5.93 (sequence calculation); Lactiplantibacillus plantarum [Oeztuerk 2018]
- sequence calculation 6.39; Limosilactobacillus fermentum [Kumar 2013]

pH stability:
- 10 (purified recombinant His-tagged enzyme, 37°C, 24 h, inactivation); Lactiplantibacillus plantarum [Dong 2013]
- 3 (purified recombinant His-tagged enzyme, 37°C, 24 h, inactivation); Lactiplantibacillus plantarum [Dong 2013]
- 5 (purified recombinant His-tagged enzyme, 37°C, 24 h, 50% activity remaining); Lactiplantibacillus plantarum [Dong 2013]
- 5-7 (purified recombinant enzyme, considerably stable at); Enterococcus faecium [Chand 2016]
- 5-8 (purified recombinant enzyme, about 80% activity remaining); Enterococcus faecalis [Chand 2016]
- 7-8 (purified recombinant His-tagged enzyme, 37°C, 24 h, stable at); Lactiplantibacillus plantarum [Dong 2013]
- 9 (purified recombinant His-tagged enzyme, 37°C, 24 h, 50% activity remaining); Lactiplantibacillus plantarum [Dong 2013]

Thermal stability:
- 25-40 °C (purified recombinant enzyme, 3 h, about 80% activity remaining); Enterococcus faecalis [Chand 2016]
- 40 °C (purified recombinant His-tagged enzyme, pH 6.0, 60 min, 90% activity remaining); Lactiplantibacillus plantarum [Dong 2013]
- 50 °C (purified recombinant His-tagged enzyme, pH 6.0, 60 min, 20-30% activity remaining); Lactiplantibacillus plantarum [Dong 2013]
- 50 °C (purified recombinant enzyme, 3 h, about 65% activity remaining); Enterococcus faecalis [Chand 2016]
- 50 °C (purified recombinant enzyme, considerably stable at); Enterococcus faecium [Chand 2016]
- 55 °C (75 min, completely stable); Stenotrophomonas maltophilia [Pedrini 2006]
- 60 °C (purified recombinant His-tagged enzyme, pH 6.0, inactivation within 10 min); Lactiplantibacillus plantarum [Dong 2013]
- 60 °C (purified recombinant enzyme, 3 h, inactivation); Enterococcus faecalis [Chand 2016]
- 60-70 °C (a significant decrease in enzyme activity is observed at temperatures higher than 60°C. At 70°C, 90% of the catalytic activity is lost); Bifidobacterium animalis subsp. lactis [Jarocki 2011]
- 60-70 °C (purified enzyme, significant decrease of catalytic activity at temperatures higher than 60°C, with 11% of maximum activity at 70°C); Bifidobacterium longum [Jarocki 2014]
- 60-70 °C (purified enzyme, significant decrease of catalytic activity at temperatures higher than 60°C, with 18% of maximum activity at 70°C); Bifidobacterium pseudocatenulatum [Jarocki 2014]

Storage:
- -20°C, pH 7.0, stable for 8 weeks; Clostridium perfringens [Nair 1967]

Crystal structure:
- enzyme in complex with substrate taurodeoxycholate and as apoenzyme, complexed enzyme by hanging drop vapour diffusion method, 18°C, mixing of 0.003 ml protein solution and 0.002 ml reservoir solution, the latter containing 2.6 M ammonium sulfate, 0.1 M sodium citrate, pH 6.0, and 1 mM taurodeoxycholate, 3 days, apoenzyme crystals by sitting drop vapour diffusion method, 18°C, mixing of 0.0015 ml protein solution with 0.001 ml reservoir solution containing 25% PEG 4000, 0.2 M ammonium sulfate, and 0.1 M Bis-Tris, pH 5.5, 3 days, orthorhombic crystals in both cases, X-ray diffraction structure determination and analysis at 1.7 and 2.1 A resolution, respectively; Clostridium perfringens [Rossocha 2005]
- purified enzyme is crystallized from 16 mg/ml protein solution containing 10 mM sodium acetate, pH 5.5, 400 mM NaCl, 1 mM DTT, 1 mM EDTA, and 10% v/v glycerol by mixing with crystallization solution containing 20% w/v PEG 3350, 0.2 M KH2PO4, pH 4.8, at 20°C, crystals are soaked with substrate glycocholic acid for complex formation, X-ray diffraction structure determination and analysis at 2.10 A resolution, the complexed crystal contains enzyme with glycocholic acid and cholic acid, analysis of enzyme complex stability by molecular dynamics simulations; Ligilactobacillus salivarius [Xu 2019]
- purified recombinant His-tagged enzyme, sitting drop vapour diffusion method, mixing 200 nl of 16.0 mg/ml protein in 10 mM sodium acetate, pH 5.5, 400 mM NaCl, 1 mM DTT, 1 mM EDTA, and 10% glycerol with 200 nl of reservoir solution containing 20% PEG 3350, and 0.2 M potassium dihydrogen phosphate, pH 4.8, and equilibration against 0.15 ml reservoir solution, X-ray diffraction structure determination and analysis at 1.90 A resolution, molecular replacement using the structure of Clostridium perfringens BSH as a starting model. Two BSH molecules are packed perfectly as a dimer in one asymmetric unit; Ligilactobacillus salivarius [Xu 2016]
- purified recombinant His-tagged wild-type enzyme and mutant C2A, hanging drop vapour diffusion method, mixing of 0.002 ml of 15-20 mg/ml protein solution and reservoir solution each, the latter containing 2 M ammonium sulfate and 5% isopropyl alcohol, 2-3 days, X-ray diffraction structure determination and analysis at 2.0 and 1.5 A resolution, respectively, molecular replacement using the crystal structure of BSH from Clostridium perfringenes (PDB ID 2RLC, chain A) as a template for the search model; Enterococcus faecalis [Chand 2018]
- purified recombinant wild-type and mutant enzymes, X-ray diffraction structure determination and analysis at 2.3-2.5 A resolution, molecular replacement; Bifidobacterium longum [Kumar 2006]

Cloning:
- DNA and amino acid sequence comparison, phylogenetic analysis and tree; Ligilactobacillus salivarius [Lin 2014]
- DNA and amino acid sequence determination and analysis, sequence comparison, phylogenetic analysis and tree, recombinant expression of His-tagged enzyme in Escherichia coli strain BL21(DE3); Lactobacillus acidophilus [Lin 2014]
- DNA and amino acid sequence determination and analysis, sequence comparisons and phylogenetic analysis, recombinant expression of His-tagged enzyme in Escherichia coli strain BL21(DE3) clone (JL 885); Ligilactobacillus salivarius [Wang 2012]
- DNA and amino acid sequence determination and analysis, two different genetic elements corresponding to each of the enzymatic activity are successfully amplified from the genomic DNA of the isolate, phylogenetic analysis; Staphylococcus epidermidis [Mukherji 2015]
- DNA and amino acid sequence determination, analysis, and comparison of BSH from strain PF01, expression in Escherichia coli strain BL21(DE3); Lactobacillus acidophilus [Patel 2010]
- expressed in Escherichia coli BL21(DE3) cells; Lactiplantibacillus plantarum [Ren 2012]
- expressed in Escherichia coli XL1 Blue cells; Bifidobacterium animalis subsp. lactis [Jarocki 2011]
- expression in Escherichia coli; Bifidobacterium longum, Lactobacillus acidophilus, Methanobrevibacter smithii [Kumar 2007, Oh 2008, Jones 2008]
- gene bsh, DNA and amino acid sequence determination and analysis, real-time PCR expression analysis; Lacticaseibacillus casei [Zhang 2009]
- gene bsh, DNA and amino acid sequence determination and analysis, recombinant expression of His-tagged enzyme in Escherichia coli strain BL21; Enterococcus faecalis [Chand 2016]
- gene bsh, DNA and amino acid sequence determination and analysis, sequence comparisons and phylogenetic analysis, recombinant expression of His-tagged enzyme in Escherichia coli strain BLR(DE3), subcloning in Escherichia coli strain XL1-Blue; Lactobacillus gasseri [Ba 2018]
- gene bsh, DNA and amino acid sequence determination and analysis, sequence comparisons and phylogenetic analysis, recombinant expression of His6-tagged enzyme in Escherichia coli strain BL21(DE3), subcloning in Eschericchia coli strain DH5alpha; Lactobacillus gasseri [Rani 2017]
- gene bsh, DNA and amino acid sequence determination and analysis, sequence comparisons and phylogenetic analysis, recombinant overexpression of His-tagged enzyme in Escherichia coli strain BLR(DE3), subcloning in Escherichia coli strain XL1-Blue; Lacticaseibacillus rhamnosus [Kaya 2017]
- gene bsh, DNA and amino acid sequence determination and analysis, sequence comparisons and phylogenetic tree, recombinant expression of His6-tagged enzyme in Escherichia coli strain BL21(DE3); Limosilactobacillus fermentum [Kumar 2013]
- gene bsh, DNA and amino acid sequence determination and analysis, sequence comparisons, expression in Escherichia coli strain DH5alpha intracellularly in absence of bile salts; Bifidobacterium adolescentis [Kim 2005]
- gene bsh, overexpression of wild-type and mutant enzymes in Escherichia coli strain BL21(DE3); Bifidobacterium longum [Kumar 2006]
- gene bsh, recombinant expression of wild-type and mutant enzymes in Escherichia coli strain JL885; Ligilactobacillus salivarius [Xu 2019]
- gene bsh, sequence comparisons and phylogenetic analysis, recombinant overexpression of wild-type and mutant enzymes in Escherichia coli strains BLR(DE3) and XL-1 Blue; Lactiplantibacillus plantarum [Oeztuerk 2019]
- gene bsh, sequence comparisons, recombinant expression of wild-type and mutant C-terminally His-tagged enzyme in Escherichia coli strain BL21; Enterococcus faecalis [Chand 2018]
- gene bsh1, DNA and amino acid sequence determination and analysis, sequence comparisons and phylogenetic analysis, recombinant expression of His-tagged enzyme in Escherichia coli strain BLR(DE3), subcloning in Escherichia coli strain XL-1 Blue; Lactiplantibacillus plantarum [Oeztuerk 2018]
- gene bsh1, recombinant expression in Lactococcus lactis strain NZ9000 from plasmid pNZ8148, subcloning in Escherichia coli, the resulting Lactococcus lactis strain NZ-bsh1 shows a 2.8fold increased biomass compared to wild-type; Ligilactobacillus salivarius [Bi 2016]
- gene bsh1, recombinant overexpression in enzyme-deficient Lactobacillus casei LC2W, the transformed strain is termed Lactobacillus casei pWQH01, quantitative real-time PCR gene expression analysis; Lactiplantibacillus plantarum [Wang 2019]
- gene bsh12 or LJ1412, DNA and amino acid sequence determination and analysis, sequence comparisons and phylogenetic analysis, recombinant overexpression of His-tagged enzyme in Escherichia coli strain SE1, subcloning in Escherichia coli strain CYS21; Lactobacillus johnsonii [Allain 2018a]
- gene bsh2, DNA and amino acid sequence determination and analysis, sequence comparisons and phylogenetic analysis, recombinant expression of His-tagged enzyme in Escherichia coli strain BLR(DE3), subcloning in Escherichia coli strain XL-1 Blue; Lactiplantibacillus plantarum [Oeztuerk 2018]
- gene bsh2, recombinant expression in Lactococcus lactis strain NZ9000 from plasmid pNZ8148, subcloning in Escherichia coli, the resulting Lactococcus lactis strain NZ-bsh2 shows a 2.4fold increased biomass compared to wild-type; Ligilactobacillus salivarius [Bi 2016]
- gene bsh3, DNA and amino acid sequence determination and analysis, sequence comparisons and phylogenetic analysis, recombinant expression of His-tagged enzyme in Escherichia coli strain BLR(DE3), subcloning in Escherichia coli strain XL-1 Blue; Lactiplantibacillus plantarum [Oeztuerk 2018]
- gene bsh4, DNA and amino acid sequence determination and analysis, sequence comparisons and phylogenetic analysis, recombinant expression of His-tagged enzyme in Escherichia coli strain BLR(DE3), subcloning in Escherichia coli strain XL-1 Blue; Lactiplantibacillus plantarum [Oeztuerk 2018]
- gene bsh47 or LJ1147, DNA and amino acid sequence determination and analysis, sequence comparisons and phylogenetic analysis, recombinant overexpression of His-tagged enzyme in Escherichia coli strain SE1, subcloning in Escherichia coli strain CYS21; Lactobacillus johnsonii [Allain 2018a]
- gene bsh56 or LJ1156, DNA and amino acid sequence determination and analysis, sequence comparisons and phylogenetic analysis, recombinant overexpression of His-tagged enzyme in Escherichia coli strain SE1, subcloning in Escherichia coli strain CYS21; Lactobacillus johnsonii [Allain 2018a]
- gene cgh, DNA and amino acid sequence determination and analysis, sequence comparisons, expression in Escherichia coli strain BL21(DE3); Brucella abortus [Delpino 2007]
- gene PF01_00515, DNA and amino acid sequence determination and analysis, sequence comparisons, recombinant expression of His-tagged isozyme in Escherichia coli strain BLR(DE3); Lactobacillus johnsonii [Chae 2013]
- gene PF01_00682, DNA and amino acid sequence determination and analysis, sequence comparisons, recombinant expression of His-tagged isozyme in Escherichia coli strain BLR(DE3); Lactobacillus johnsonii [Chae 2013]
- gene PF01_01578, DNA and amino acid sequence determination and analysis, sequence comparisons, recombinant expression of His-tagged isozyme in Escherichia coli strain BLR(DE3); Lactobacillus johnsonii [Chae 2013]
- genes bsh are cloned and expressed in Escherichia coli; Bifidobacterium longum [Patel 2010]
- into pCR-Blunt and subsequently into pNZ8048 for heterologous overexpression of BSH in Lactococcus lactis cells; Lactiplantibacillus plantarum WCFS1 [Lambert 2008a]
- isolates of lactic acid bacteria (LAB) from flowers are genotyped and screened for the bile salt hydrolase activity on agar supplemented with 0.5% w/v taurodeoxycholic acid. The isolates are divided into two groups based on their phenotypic characteristics and 16S rRNA gene sequence analysis of the representative isolates. DNA and amino acid sequence determination and analysis, sequence comparisons and phylogenetic analysis; Enterococcus gallinarum, Lactiplantibacillus plantarum subsp. plantarum, Enterococcus durans, Enterococcus lactis [Nuhwa 2019]
- isolates of lactic acid bacteria (LAB) from flowers are genotyped and screened for the bile salt hydrolase activity on agar supplemented with 0.5% w/v taurodeoxycholic acid. The isolates are divided into two groups based on their phenotypic characteristics and 16S rRNA gene sequence analysis of the representative isolates. DNA and amino acid sequence determination and analysis, sequence comparisons and phylogenetic analysis. Group I consisted of 10 isolates, which were FM1-1, FM1-2, FM2-3, FM4-1, FM4-2, FM11-1, FM11-2, FM11-3, FM12-1, and FM12-2. Group II consisted of six isolates, which are FM3-1, FM13-1, FM14-1, FM14-2, FM16-1, and FM16-2. Eleven isolates, including FM1-1, FM1-2, FM2-3, FM3-1, FM4-2, FM11-2, FM12-1, FM12-2, FM14-1, FM14-2, and FM16-2, exhibit bile salt hydrolase activity. All LAB isolates show the cholesterol assimilated ability ranged from 9.57% to 51.69%. The isolate FM11-2 efficiently assimilated the cholesterol with 51.69%; Enterococcus sp. [Nuhwa 2019]
- isozyme BSH1, recombinant expression of His-tagged enzyme in Escherichia coli strain BL21(DE3) , subcloning in Escherichia coli strain JM109; Ligilactobacillus salivarius [Bi 2013]
- isozyme BSH2, recombinant expression of His-tagged enzyme in Escherichia coli strain BL21(DE3), subcloning in Escherichia coli strain JM109; Ligilactobacillus salivarius [Bi 2013]
- Lactobacilli bsh DNA and amino acid sequence comparisons, phylogenetic analysis, overview; Lactobacillus sp. [OFlaherty 2018]
- phylogenetic tree; Bifidobacterium longum, Bifidobacterium bifidum, Bifidobacterium breve, Bifidobacterium pseudocatenulatum, Bifidobacterium pseudolongum, Bifidobacterium adolescentis, Bifidobacterium animalis [Jarocki 2014]
- recombinant expression of C-terminally His-tagged BSH in Escherichia coli strain BL21(DE3); Ligilactobacillus salivarius [Xu 2016]
- recombinant expression of His-tagged enzyme in Escherichia coli strain BL21(DE3) pLysS and usage of the twin-arginine translocation (Tat) pathway as an alternative for this secretory production, enzyme secretion by the twin-arginine signal peptide of DMSO reductase subunit DmsA from Escherichia coli, method, overview. Most of the enzyme is expresed in intracellular inclusion bodies, but some is secreted to the cell culture medium; Lactiplantibacillus plantarum [Dong 2013]
- vector-free engineering by chromosomal integration of an exogenous cbh gene, encoding the conjugated BSH, is cloned and expressed in Lactobacillus casei strain LK1 with the aid of pSMA23-derived vectors; Lactiplantibacillus plantarum [Patel 2010]

References:
[Nair 1967] Nair, P.P.; Gordon, M.; Reback, J. The enzymatic cleavage of the carbon-nitrogen bond in 3alpha,7alpha,12alpha-trihydroxy-5beta-cholan-24-oylglycine (1967), J. Biol. Chem., 242, 7-11.
[Rossocha 2005] Rossocha, M.; Schultz-Heienbrok, R.; von Moeller, H.; Coleman, J.P.; Saenger, W. Conjugated bile acid hydrolase is a tetrameric N-terminal thiol hydrolase with specific recognition of its cholyl but not of its tauryl product (2005), Biochemistry, 44, 5739-5748.
[Kim 2005] Kim, G.B.; Brochet, M.; Lee, B.H. Cloning and characterization of a bile salt hydrolase (bsh) from Bifidobacterium adolescentis (2005), Biotechnol. Lett., 27, 817-822.
[Delpino 2007] Delpino, M.V.; Marchesini, M.I.; Estein, S.M.; Comerci, D.J.; Cassataro, J.; Fossati, C.A.; Baldi, P.C. A bile salt hydrolase of Brucella abortus contributes to the establishment of a successful infection through the oral route in mice (2007), Infect. Immun., 75, 299-305.
[Kumar 2006] Kumar, R.S.; Brannigan, J.A.; Prabhune, A.A.; Pundle, A.V.; Dodson, G.G.; Dodson, E.J.; Suresh, C.G. Structural and functional analysis of a conjugated bile salt hydrolase from Bifidobacterium longum reveals an evolutionary relationship with penicillin V acylase (2006), J. Biol. Chem., 281, 32516-32525.
[Kim 2004] Kim, G.B.; Yi, S.H.; Lee, B.H. Purification and characterization of three different types of bile salt hydrolases from Bifidobacterium strains (2004), J. Dairy Sci., 87, 258-266.
[Pedrini 2006] Pedrini, P.; Andreotti, E.; Guerrini, A.; Dean, M.; Fantin, G.; Giovannini, P.P. Xanthomonas maltophilia CBS 897.97 as a source of new 7beta- and 7alpha-hydroxysteroid dehydrogenases and cholylglycine hydrolase: improved biotransformations of bile acids (2006), Steroids, 71, 189-198.
[Kumar 2007] Kumar, R.S.; Suresh, C.G.; Brannigan, J.A.; Dodson, G.G.; Gaikwad, S.M. Bile salt hydrolase, the member of Ntn-hydrolase family: differential modes of structural and functional transitions during denaturation (2007), IUBMB Life, 59, 118-125.
[Oh 2008] Oh, H.K.; Lee, J.Y.; Lim, S.J.; Kim, M.J.; Kim, G.B.; Kim, J.H.; Hong, S.K.; Kang, D.K. Molecular cloning and characterization of a bile salt hydrolase from Lactobacillus acidophilus PF01 (2008), J. Microbiol. Biotechnol., 18, 449-456.
[Sridevi 2009a] Sridevi, N.; Prabhune, A.A. Brevibacillus sp: A novel thermophilic source for the production of bile salt hydrolase (2009), Appl. Biochem. Biotechnol., 157, 254-262.
[Lambert 2008a] Lambert, J.M.; Bongers, R.S.; de Vos, W.M.; Kleerebezem, M. Functional analysis of four bile salt hydrolase and penicillin acylase family members in Lactobacillus plantarum WCFS1 (2008), Appl. Environ. Microbiol., 74, 4719-4726.
[Martoni 2008] Martoni, C.; Bhathena, J.; Urbanska, A.M.; Prakash, S. Microencapsulated bile salt hydrolase producing Lactobacillus reuteri for oral targeted delivery in the gastrointestinal tract (2008), Appl. Microbiol. Biotechnol., 81, 225-233.
[Sridevi 2009b] Sridevi, N.; Srivastava, S.; Khan, B.M.; Prabhune, A.A. Characterization of the smallest dimeric bile salt hydrolase from a thermophile Brevibacillus sp (2009), Extremophiles, 13, 363-370.
[Jones 2008] Jones, B.V.; Begley, M.; Hill, C.; Gahan, C.G.; Marchesi, J.R. Functional and comparative metagenomic analysis of bile salt hydrolase activity in the human gut microbiome (2008), Proc. Natl. Acad. Sci. USA, 105, 13580-13585.
[Zhang 2009] Zhang, W.; Wu, R.; Sun, Z.; Sun, T.; Meng, H.; Zhang, H. Molecular cloning and characterization of bile salt hydrolase in Lactobacillus casei Zhang (2009), Ann. Microbiol., 59, 721-726.
[Patel 2010] Patel, A.K.; Singhania, R.R.; Pandey, A.; Chincholkar, S.B. Probiotic bile salt hydrolase: current developments and perspectives (2010), Appl. Biochem. Biotechnol., 162, 166-180.
[Sridevi 2009c] Sridevi, N.; Vishwe, P.; Prabhune, A. Hypocholesteremic effect of bile salt hydrolase from Lactobacillus buchneri ATCC 4005 (2009), Food Res. Int., 42, 516-520.
[Ren 2012] Ren, J.; Sun, K.; Wu, Z.; Yao, J.; Guo, B. All 4 bile salt hydrolase proteins are responsible for the hydrolysis activity in Lactobacillus plantarum ST-III (2012), J. Food Sci., 76, M622-M628.
[Jarocki 2011] Jarocki, P. Molecular characterization of bile salt hydrolase from Bifidobacterium animalis subsp. lactis Bi30 (2011), J. Microbiol. Biotechnol., 21, 838-845.
[Wang 2012] Wang, Z.; Zeng, X.; Mo, Y.; Smith, K.; Guo, Y.; Lin, J. Identification and characterization of a bile salt hydrolase from Lactobacillus salivarius for development of novel alternatives to antibiotic growth promoters (2012), Appl. Environ. Microbiol., 78, 8795-8802.
[Chae 2013] Chae, J.P.; Valeriano, V.D.; Kim, G.B.; Kang, D.K. Molecular cloning, characterization and comparison of bile salt hydrolases from Lactobacillus johnsonii PF01 (2013), J. Appl. Microbiol., 114, 121-133.
[Dong 2013] Dong, Z.; Zhang, J.; Lee, B.; Li, H.; Du, G.; Chen, J. Secretory expression and characterization of a bile salt hydrolase from Lactobacillus plantarum in Escherichia coli (2013), J. Mol. Catal. B, 93, 57-64.
[Bi 2013] Bi, J.; Fang, F.; Lu, S.; Du, G.; Chen, J. New insight into the catalytic properties of bile salt hydrolase (2013), J. Mol. Catal. B, 96, 46-51.
[Kumar 2013] Kumar, R.; Rajkumar, H.; Kumar, M.; Varikuti, S.R.; Athimamula, R.; Shujauddin, M.; Ramagoni, R.; Kondapalli, N. Molecular cloning, characterization and heterologous expression of bile salt hydrolase (Bsh) from Lactobacillus fermentum NCDO394 (2013), Mol. Biol. Rep., 40, 5057-5066.
[Lin 2014] Lin, J.; Negga, R.; Zeng, X.; Smith, K. Effect of bile salt hydrolase inhibitors on a bile salt hydrolase from Lactobacillus acidophilus (2014), Pathogens, 3, 947-956.
[Jarocki 2014] Jarocki, P.; Podlesny, M.; Glibowski, P.; Targonski, Z. A new insight into the physiological role of bile salt hydrolase among intestinal bacteria from the genus Bifidobacterium (2014), PLoS ONE, 9, e114379.
[Smith 2014] Smith, K.; Zeng, X.; Lin, J. Discovery of bile salt hydrolase inhibitors using an efficient high-throughput screening system (2014), PLoS ONE, 9, e85344.
[Xu 2016] Xu, F.; Guo, F.; Hu, X.J.; Lin, J. Crystal structure of bile salt hydrolase from Lactobacillus salivarius (2016), Acta Crystallogr. Sect. F, 72, 376-381 .
[Mukherji 2015] Mukherji, R.; Prabhune, A. Possible correlation between bile salt hydrolysis and AHL deamidation Staphylococcus epidermidis RM1, a potent quorum quencher and bile salt hydrolase producer (2015), Appl. Biochem. Biotechnol., 176, 140-150 .
[Dong 2015] Dong, Z.; Zhang, J.; Du, G.; Chen, J.; Li, H.; Lee, B. Periplasmic export of bile salt hydrolase in Escherichia coli by the twin-arginine signal peptides (2015), Appl. Biochem. Biotechnol., 177, 458-471 .
[Chand 2018] Chand, D.; Panigrahi, P.; Varshney, N.; Ramasamy, S.; Suresh, C.G. Structure and function of a highly active bile salt hydrolase (BSH) from Enterococcus faecalis and post-translational processing of BSH enzymes (2018), Biochim. Biophys. Acta, 1866, 507-518 .
[Bi 2016] Bi, J.; Liu, S.; Du, G.; Chen, J. Bile salt tolerance of Lactococcus lactis is enhanced by expression of bile salt hydrolase thereby producing less bile acid in the cells (2016), Biotechnol. Lett., 38, 659-665 .
[Yang 2019] Yang, Y.; Liu, Y.; Zhou, S.; Huang, L.; Chen, Y.; Huan, H. Bile salt hydrolase can improve Lactobacillus plantarum survival in gastrointestinal tract by enhancing their adhesion ability (2019), FEMS Microbiol. Lett., 366, fnz100 .
[Kaya 2017] Kaya, Y.; Koek, M.; Oeztuerk, M. Molecular cloning, expression and characterization of bile salt hydrolase from Lactobacillus rhamnosus E9 strain (2017), Food Biotechnol., 31, 128-140 .
[Oeztuerk 2018] Oeztuerk, M.; Aydin, Y.; Kilicsaymaz, Z.; Oenal, C.; Ba, N. Molecular cloning, characterization, and comparison of four bile salt hydrolase-related enzymes from Lactobacillus plantarum GD2 of human origin (2018), Food Biotechnol., 32, 191-205 .
[Ba 2018] Ba, N.; Oeztuerk, M. Molecular cloning and characterization of bile salt hydrolase from Lactobacillus gasseri ATCC 33323 strain (2018), Food Biotechnol., 32, 95-111 .
[Wang 2019] Wang, G.; Huang, W.; Xia, Y.; Xiong, Z.; Ai, L. Cholesterol-lowering potentials of Lactobacillus strain overexpression of bile salt hydrolase on high cholesterol diet-induced hypercholesterolemic mice (2019), Food Funct., 10, 1684-1695 .
[Rani 2017] Rani, R.P.; Anandharaj, M.; Ravindran, A.D. Characterization of bile salt hydrolase from Lactobacillus gasseri FR4 and demonstration of its substrate specificity and inhibitory mechanism using molecular docking analysis (2017), Front. Microbiol., 8, 1004 .
[Allain 2018a] Allain, T.; Chaouch, S.; Thomas, M.; Vallee, I.; Buret, A.; Langella, P.; Grellier, P.; Polack, B.; Bermudez-Humaran, L.; Florent, I. Bile-salt-hydrolases from the probiotic strain Lactobacillus johnsonii La1 mediate anti-giardial activity in vitro and in vivo (2018), Front. Microbiol., 8, 2707 .
[Nuhwa 2019] Nuhwa, R.; Tanasupawat, S.; Taweechotipatr, M.; Sitdhipol, J.; Savarajara, A. Bile salt hydrolase activity and cholesterol assimilation of lactic acid bacteria isolated from flowers (2019), J. Appl. Pharm. Sci., 9, 106-110 .
[Oeztuerk 2019] Oeztuerk, M.; Oenal, C. Asparagine 79 is an important amino acid for catalytic activity and substrate specificity of bile salt hydrolase (BSH) (2019), Mol. Biol. Rep., 46, 4361-4368 .
[OFlaherty 2018] OFlaherty, S.; Briner Crawley, A.; Theriot, C.M.; Barrangou, R. The Lactobacillus bile salt hydrolase repertoire reveals niche-specific adaptation (2018), mSphere, 3, e00140-18 .
[Chand 2016] Chand, D.; Ramasamy, S.; Suresh, C. A highly active bile salt hydrolase from Enterococcus faecalis shows positive cooperative kinetics (2016), Process Biochem., 51, 263-269 .
[Dong 2018] Dong, Z.; Lee, B.H. Bile salt hydrolases structure and function, substrate preference, and inhibitor development (2018), Protein Sci., 27, 1742-1754 .
[Xu 2019] Xu, F.; Hu, X.J.; Singh, W.; Geng, W.; Tikhonova, I.G.; Lin, J. The complex structure of bile salt hydrolase from Lactobacillus salivarius reveals the structural basis of substrate specificity (2019), Sci. Rep., 9, 12438 .
[Brandvold 2019] Brandvold, K.R.; Weaver, J.M.; Whidbey, C.; Wright, A.T. A continuous fluorescence assay for simple quantification of bile salt hydrolase activity in the gut microbiome (2019), Sci. Rep., 9, 1359 .